Organism: Homo sapiens
Source: CORUM
Cell line: human cancer cells (HCT116 cells; SW480 cells; LNCaP cells; PC3 cells; MCF7 cells)
Purification: coimmunoprecipitation; far western blotting; chromatin immunoprecipitation assay
Reference: PMID 15782138

Subunits (3):
- CTNNB1 (catenin beta 1): Catenin beta-1
- CREBBP (CREB binding lysine acetyltransferase): CREB-binding protein
- TCF4 (transcription factor 4): Transcription factor 4

Complex: CTNNB1-CREBBP-TCF4 complex
Functions: DNA-templated transcription
